Tropane, piperidine and pyridine alkaloid biosynthesis in Escherichia coli
Subsystem of Kim2021 - Development of a Genome-Scale Metabolic Model and Phenome Analysis of the Probiotic Escherichia coli Strain Nissle 1917 (BioModels BIOMD0000001062), a genome-scale metabolic model of Escherichia coli. It holds 2 reactions and 5 genes.
The model assigns no subsystems; reactions are grouped by the KEGG pathway of their KEGG reaction, so a group may be only a fragment of its pathway.

1. Phenylalanine transaminase, EC 2.6.1.57, 2.6.1.5, 2.6.1.9, 2.6.1.1
   L-Phenylalanine + 2-Oxoglutarate <=> L-Glutamate + Phenylpyruvate  (cytosol)
   Genes: tyrB [ECOLIN_RS23420] or aspC [ECOLIN_RS04910] or ilvE [ECOLIN_RS21660]

2. Lysine decarboxylase, EC 4.1.1.18
   H+ + L-Lysine => 1,5-Diaminopentane + CO2  (cytosol)
   Genes: ldcC [ECOLIN_RS01010] or cadA [ECOLIN_RS23905]